Kinetic measurements of one enzymatic reaction
Spinacia oleracea: enzyme, DIT1 (Q41364). Source: The Arabidopsis mutant dct is deficient in the plastidic glutamate/malate translocator DiT2 (PMID 12887583).
  - forward direction; rate law Michaelis-Menten; recombinant; pH 7.5, 22 °C; Km(2-Oxoglutarate) 0.00017 ± 3e-05 M
  - forward direction; inhibited by L-Malate; rate law Inhibition; recombinant; pH 7.5, 22 °C; Ki(L-Malate) 0.00127 ± 0.00016 M
Spinacia oleracea: enzyme, DIT2 (Q8L7Z9). Source: The Arabidopsis mutant dct is deficient in the plastidic glutamate/malate translocator DiT2 (PMID 12887583).
  - forward direction; rate law Michaelis-Menten; recombinant; pH 7.5, 22 °C; Km(2-Oxoglutarate) 0.00246 ± 0.00125 M
Spinacia oleracea:
  - forward direction; rate law Inhibition; recombinant; pH 7.5, 22 °C; Ki(Oxaloacetate) 0.00014 ± 1e-05 M

Reaction: 2-Oxoglutarate <-> 2-Oxoglutarate (SABIO-RK)